Bap1 (MGI:MGI:1206586)
GO-CAM causal activity model. Organism: Mus musculus.

Annotated activities:
- Bap1 has cysteine-type deubiquitinase activity [PMID 9528852]
- Bap1 acts causally upstream of or within macrophage homeostasis [PMID 26119930]
- Bap1 acts causally upstream of or within regulation of inflammatory response [PMID 26119930]
- Bap1 acts causally upstream of or within regulation of cytokine production involved in inflammatory response [PMID 26119930]
- Bap1 acts causally upstream of or within negative regulation of cell population proliferation [PMID 9528852]
- Bap1 acts causally upstream of or within obsolete response to inorganic substance [PMID 26119930]
- Bap1 acts causally upstream of or within protein deubiquitination [PMID 9528852]
- Bap1 has protein binding [PMID 9528852]
Other statements:
- Bap1 (located in nucleus) [PMID 9528852]